Caspase activation and apoptosis in Drosophila
Biochemical and Genetic Interactions between Drosophila Caspases and the Proapoptotic Genes rpr, hid, and grim. Zhiwei Song, et al. Mol Cell Biol. 2000 Apr;20(8):2907-2914. PMC85526, FIG. 8

Model of caspase activation and apoptosis in Drosophila. In living cells, caspases are inhibited by forming complexes with DIAP1 protein. In response to various apoptotic stimuli, the binding of Reaper, Grim, and HID to DIAP1-(pro)caspase complexes leads to caspase activation. Reaper and Grim, but not Hid, appear to specifically activate DCP-1, perhaps through directly binding to DIAP1–DCP-1 complexes. In addition, the Ras/MAPK pathway inhibits the function of HID, but not Reaper or Grim. The caspase that is activated by HID, caspase X, remains unknown. Likewise, details of the presumptive proteolytic cascade(s) that may result from the activation of an apical caspase remain to be determined.

Automatic matches of the figure's words to Drosophila melanogaster gene names (unchecked): Diap1, Dcp-1, grim, hid, ras
